siroheme biosynthesis (PWY-5194)

Organism: Pseudomonas aeruginosa PAO1
Source: PAMDB

Proteins
Siroheme synthase (cysG, PA2611); uroporphyrin-III C-methyltransferase S-adenosyl-L-methionine:uroporphyrinogen III (cobA, PA1778)

Metabolites
uroporphyrinogen-III; S-adenosyl-L-methionine; S-adenosyl-L-homocysteine; precorrin-1; siroheme; NAD+; precorrin-2; H+; sirohydrochlorin; NADH